# HSD17B2, hydroxysteroid (17-beta) dehydrogenase 2 (Homo sapiens)

Lipid-related gene in the LIPID MAPS Proteome Database (LMP000023). Gene ID 3294. UniProt P37059.

Synonyms: EDH17B2; HSD17; SDR9C2
Alternate names: estradiol 17-beta-dehydrogenase 2; E2DH; 20-alpha-HSD; 17-beta-HSD 2; testosterone 17-beta-dehydrogenase; 20 alpha-hydroxysteroid dehydrogenase; 17-beta-hydroxysteroid dehydrogenase type 2; microsomal 17-beta-hydroxysteroid dehydrogenase; short chain dehydrogenase/reductase family 9C, member 2
Map Location: 16q24.1-q24.2
EC Number: 1.1.1.62
Biophysicochemical Properties: Kinetic parameters: KM=0.21 uM for estradiol ; KM=0.39 uM for testosterone ; KM=0.31 uM for dihydrotestosterone ; KM=0.71 uM for 20-alpha-dihydroprogesterone ; KM=0.78 uM for estrone ; KM=2.63 uM for androstenedione ; Vmax=38 nmol/min/mg enzyme with estradiol as substrate ; Vmax=45 nmol/min/mg enzyme with testosterone as substrate ; Vmax=38 nmol/min/mg enzyme with dihydrotestosterone as substrate ; Vmax=5.6 nmol/min/mg enzyme with 20-alpha-dihydroprogesterone as substrate ; Vmax=6.6 nmol/min/mg enzyme with estrone as substrate ; Vmax=11.5 nmol/min/mg enzyme with androstenedione as substrate ;
Catalytic Activity: 17-beta-estradiol + NAD(P)(+) = estrone + NAD(P)H.
Catalytic Activity: Testosterone + NAD(+) = androstenedione + NADH.
Function: Capable of catalyzing the interconversion of testosterone and androstenedione, as well as estradiol and estrone. Also has 20-alpha-HSD activity. Uses NADH while EDH17B3 uses NADPH.
Similarity: Belongs to the short-chain dehydrogenases/reductases (SDR) family.
Subcellular Location: Membrane ; Single-pass type II membrane protein .
KEGG pathways: Ovarian steroidogenesis; Steroid hormone biosynthesis
GO function: 17-alpha,20-alpha-dihydroxypregn-4-en-3-one dehydrogenase activity (TAS); estradiol 17-beta-dehydrogenase activity (IDA); testosterone dehydrogenase (NAD+) activity (IDA)
GO process: in utero embryonic development (IEA); placenta development (IEA); response to retinoic acid (IDA); steroid biosynthetic process (IEA)
GO component: endoplasmic reticulum membrane (TAS); integral component of membrane (IEA)
Domains: Glucose/ribitol dehydrogenase; NAD(P)-binding domain; Short-chain dehydrogenase/reductase SDR; Short-chain dehydrogenase/reductase, conserved site